RHEA:17113: serine-ethanolaminephosphate phosphodiesterase

Enzyme classification: EC 3.1.4.13, serine-ethanolaminephosphate phosphodiesterase
Equation: L-serine-phosphoethanolamine + H2O = phosphoethanolamine + L-serine + H(+)
Left side:
- L-serine-phosphoethanolamine [L-serine phosphoethanolamine dizwitterion]: CHEBI:57804; formula C5H13N2O6P, charge 0; SMILES [NH3+]CCOP(=O)([O-])OC[C@H]([NH3+])C(=O)[O-]
- H2O [water]: CHEBI:15377; formula H2O, charge 0; SMILES O
Right side:
- phosphoethanolamine [O-phosphonatoethanaminium(1−)]: CHEBI:58190; formula C2H7NO4P, charge -1; SMILES [NH3+]CCOP(=O)([O-])[O-]
- L-serine [L-serine zwitterion]: CHEBI:33384; formula C3H7NO3, charge 0; SMILES [NH3+][C@@H](CO)C(=O)[O-]
- H(+) [hydron]: CHEBI:15378; formula H, charge 1; SMILES [H+]
Reaction SMILES (left to right): [NH3+]CCOP(=O)([O-])OC[C@H]([NH3+])C(=O)[O-].[H]O[H]>>[NH3+]CCOP(=O)([O-])[O-].[NH3+][C@@H](CO)C(=O)[O-].[H+]
Status: approved, chemically balanced.
Gene Ontology function: GO:0047387 serine-ethanolaminephosphate phosphodiesterase activity
Cross-references: MetaCyc 3.1.4.13-RXN; KEGG R02817

Literature: PMID:14284710
